# frizzled 3
KEGG ortholog K02329
Symbol: FZD3

Pathways
mTOR signaling pathway (map04150)
Wnt signaling pathway (map04310)
Axon guidance (map04360)
Hippo signaling pathway (map04390)
Cadherin signaling (map04519)
Signaling pathways regulating pluripotency of stem cells (map04550)
Melanogenesis (map04916)
Cushing syndrome (map04934)
Alzheimer disease (map05010)
Pathways of neurodegeneration - multiple diseases (map05022)
Human papillomavirus infection (map05165)
Pathways in cancer (map05200)
Proteoglycans in cancer (map05205)
MicroRNAs in cancer (map05206)
Basal cell carcinoma (map05217)
Breast cancer (map05224)
Hepatocellular carcinoma (map05225)
Gastric cancer (map05226)

Functional classification
KEGG Orthology (KO) > Brite Hierarchies > Protein families: signaling and cellular processes > G protein-coupled receptors
G protein-coupled receptors > Frizzled / Smoothened family

Genes in model organisms
Homo sapiens (human): FZD3
Mus musculus (house mouse): Fzd3
Rattus norvegicus (rat): Fzd3
Danio rerio (zebrafish): fzd3a, fzd3b

Cross-references
GO: 0042813

References
Sala CF et al. Identification, gene structure, and expression of human frizzled-3 (FZD3). Biochem Biophys Res Commun 273:27-34 (2000) doi:10.1006/bbrc.2000.2882
Armstrong A et al. Frizzled3 is required for neurogenesis and target innervation during sympathetic nervous system development. J Neurosci 31:2371-81 (2011) doi:10.1523/JNEUROSCI.4243-10.2011
